A lipid-related gene of Arabidopsis thaliana (LIPID MAPS Proteome Database).

GO function: diacylglycerol O-acyltransferase activity (IEA)
GO process: glycerolipid biosynthetic process (IEA)
Domains: O-acyltransferase, WSD1, C-terminal; O-acyltransferase, WSD1, N-terminal

Name of this entry: AT5G12420, O-acyltransferase (WSD1-like) family protein (Arabidopsis thaliana).